# 5-Carboxyvanillic acid
KEGG compound C18338
Also called: 5-Carboxyvanillate; 4-Hydroxy-5-methoxy-1,3-benzenedicarboxylate; 4-Hydroxy-5-methoxyisophthalate

Properties
  Formula: C9H8O6
  Exact mass: 212.0321
  Mol weight: 212.1562

Reactions
  4-[2-(5-Carboxy-2-hydroxy-3-methoxyphenyl)-2-oxoethylidene]-2-hydroxy-2-pentenedioate + H2O <=> 5-Carboxyvanillic acid + 4-Methylene-2-oxoglutarate (R09277)
  5-Carboxyvanillic acid <=> Vanillate + CO2 (R09278)

Pathways
  Aminobenzoate degradation (map00627)
  Microbial metabolism in diverse environments (map01120)

Cross-references
  CAS: 2134-91-0
  PubChem: 124489012
  ChEBI: 81684
